Candidate Homo sapiens genes, from OCR of the figure and alias matching: SNRK, ERF, ATE1

Caption: Plant responses to oxygen deprivation: (A) Physiological and hormonal responses to soil flooding where gs is stomatal conductance, E is transpiration rate, and A is the photosynthesis rate; (B) ethylene and N-degron pathway coordinate the tissue response to both normoxia and hypoxia O2 conditions, C* indicates the modification of Cys to Cys-sulfinic acid in the presence of O2; and (C) molecular players involved in the interaction of the core abscisic acid (ABA) signaling with O2 conditions at molecular level in higher plants.
Paper: Abscisic Acid as an Emerging Modulator of the Responses of Plants to Low Oxygen Conditions. Miguel González-Guzmán, et al. Front Plant Sci. 2021;12:661789. PMC8107475, F1
Pathway figure: Abscisic Acid as an Emerging Modulator of the Responses of Plants to Low Oxygen Conditions
